Pathway: fatty acid biosynthesis
Organism: Haemophilus ducreyi (strain 35000HP / ATCC 700724)

Class: Lipid metabolism

Member: Acyl carrier protein, gene acpP (HD_1931), UniProt Q7VKH6
  Location: Cytoplasm
  Function: Carrier of the growing fatty acid chain in fatty acid biosynthesis.
  Evidence for the pathway: by sequence model
Member: 3-hydroxydecanoyl-[acyl-carrier-protein] dehydratase, gene fabA (HD_0181), UniProt Q7U343, EC 4.2.1.59, 5.3.3.14
  a (3R)-hydroxyacyl-[ACP] = a (2E)-enoyl-[ACP] + H2O [RHEA:13097]
  (3R)-hydroxydecanoyl-[ACP] = (2E)-decenoyl-[ACP] + H2O [RHEA:41860]
  (2E)-decenoyl-[ACP] = (3Z)-decenoyl-[ACP] [RHEA:23568]
  Location: Cytoplasm
  Function: Necessary for the introduction of cis unsaturation into fatty acids. Catalyzes the dehydration of (3R)-3-hydroxydecanoyl-ACP to E-(2)-decenoyl-ACP and then its isomerization to Z-(3)-decenoyl-ACP. Can catalyze the dehydratase reaction for beta-hydroxyacyl-ACPs with saturated chain lengths up to 16:0, being most active on intermediate chain length.
  Evidence for the pathway: by sequence model
Member: Beta-ketoacyl-[acyl-carrier-protein] synthase III, gene fabH (HD_0774), UniProt Q7U337, EC 2.3.1.180
  malonyl-[ACP] + acetyl-CoA + H(+) = 3-oxobutanoyl-[ACP] + CO2 + CoA [RHEA:12080]
  Location: Cytoplasm
  Evidence for the pathway: by sequence model
